# N1-Hydroxy-N1-succinylputrescine + Oxygen + NADPH <=> 4-[[(3S)-4-Amino-3-hydroxybutyl]-hydroxyamino]-4-oxobutanoic acid + H2O + NADP+
KEGG reaction R13590

[Equation]
N1-Hydroxy-N1-succinylputrescine + Oxygen + NADPH <=> 4-[[(3S)-4-Amino-3-hydroxybutyl]-hydroxyamino]-4-oxobutanoic acid + H2O + NADP+

[Pathways]
* Biosynthesis of various siderophores (map00975)
* Metabolic pathways (map01100)
* Biosynthesis of secondary metabolites (map01110)

[Modules]
* Alcaligin biosynthesis, putrescine => alcaligin (M01056)

[Enzymes]
* (EC 1.14.13.-)

[Orthologs]
* hydroxy-succinyl-putrescine oxygenase (alcE, K28699)
